OptFlux repository model AraGEM: Glutamate transport
Organism: Arabidopsis thaliana
1 reaction.

1. Ex6
   L-Glutamate_c [cytosol] ⇌ L-Glutamate_ext [external] Closed in the default model.